MNXR95217: 1-aminocyclopropane-1-carboxylate aminohydrolase (isomerizing), chloroplast

Reaction: 1-aminocyclopropane-1-carboxylate + H2O = 2-oxobutanoate + NH4(+)
Mass and charge balanced.
Compounds:
- 1-aminocyclopropane-1-carboxylate (MNXM1128; chebi:58360), C4H7NO2, charge 0, SMILES [NH3+]C1(C(=O)[O-])CC1
- H2O (WATER; mnx:WATER), H2O, charge 0, SMILES [H]O[H]
- 2-oxobutanoate (MNXM159; chebi:16763), C4H5O3, charge -1, SMILES CCC(=O)C(=O)[O-]
- NH4(+) (MNXM729302; chebi:28938), H4N, charge 1, SMILES [H][N+]([H])([H])[H]
EC numbers: 3.5.99.7 (1-aminocyclopropane-1-carboxylate deaminase); 4.1.99.4 (Transferred entry: 3.5.99.7)

The same reaction in each source database:
- BiGG ACCAHh (1-aminocyclopropane-1-carboxylate aminohydrolase (isomerizing), chloroplast): 2-Oxobutanoate + Ammonium = 1-Aminocyclopropane-1-carboxylate + H2O H2O
- BiGG ACCAHm (1-aminocyclopropane-1-carboxylate aminohydrolase (isomerizing), mitochondria): 2-Oxobutanoate + Ammonium = H2O H2O + 1-Aminocyclopropane-1-carboxylate
- KEGG R00997 (1-aminocyclopropane-1-carboxylate aminohydrolase (isomerizing); 1-aminocyclopropane-1-carboxylate endolyase (deaminating)): 1-Aminocyclopropane-1-carboxylate + H2O <=> 2-Oxobutanoate + Ammonia
- MetaCyc 4.1.99.4-RXN: H2O + 1-aminocyclopropane-1-carboxylate => ammonium + 2-oxobutanoate
- Rhea 16933: 1-aminocyclopropane-1-carboxylate + H2O = 2-oxobutanoate + NH4(+)
- SABIO-RK 1291: H2O + 1-Aminocyclopropane-1-carboxylate = NH3 + 2-Oxobutyrate
- ModelSEED rxn00738 (1-aminocyclopropane-1-carboxylate aminohydrolase (isomerizing); 1-Aminocyclopropane-1-carboxylate endolyase (deaminating); 1-aminocyclopropane-1-carboxylate deaminase; 1-aminocyclopropane-1-carboxylate endolyase (deaminating); R00997): H2O + 1-Aminocyclopropane-1-carboxylate = NH3 + 2-Oxobutyrate
- ModelSEED rxn30589 (4.1.99.4-RXN; 1-Aminocyclopropane-1-carboxylate endolyase (deaminating); 1-aminocyclopropane-1-carboxylate aminohydrolase (isomerizing); 1-aminocyclopropane-1-carboxylate deaminase; 1-aminocyclopropane-1-carboxylate endolyase (deaminating); reac_119): H2O + 1-Aminocyclopropane-1-carboxylate = NH3 + 2-Oxobutyrate
- ModelSEED rxn33042 (1-aminocyclopropane-1-carboxylate deaminase; 1-Aminocyclopropane-1-carboxylate endolyase (deaminating); 1-aminocyclopropane-1-carboxylate aminohydrolase (isomerizing); 1-aminocyclopropane-1-carboxylate endolyase (deaminating); rxn113_m): H2O + 1-Aminocyclopropane-1-carboxylate = NH3 + 2-Oxobutyrate
- ModelSEED rxn35416 (1-aminocyclopropane-1-carboxylate aminohydrolase (isomerizing), chloroplast; 1-Aminocyclopropane-1-carboxylate endolyase (deaminating); 1-aminocyclopropane-1-carboxylate aminohydrolase (isomerizing); 1-aminocyclopropane-1-carboxylate deaminase; 1-aminocyclopropane-1-carboxylate endolyase (deaminating); R_ACCAHh): H2O + 1-Aminocyclopropane-1-carboxylate = NH3 + 2-Oxobutyrate
- ModelSEED rxn35417 (1-aminocyclopropane-1-carboxylate aminohydrolase (isomerizing), mitochondria; 1-Aminocyclopropane-1-carboxylate endolyase (deaminating); 1-aminocyclopropane-1-carboxylate aminohydrolase (isomerizing); 1-aminocyclopropane-1-carboxylate deaminase; 1-aminocyclopropane-1-carboxylate endolyase (deaminating); R_ACCAHm): H2O + 1-Aminocyclopropane-1-carboxylate = NH3 + 2-Oxobutyrate
